Pathway: tetrahydrofolate interconversion
Organism: Clostridium acetobutylicum (strain ATCC 824 / DSM 792 / JCM 1419 / IAM 19013 / LMG 5710 / NBRC 13948 / NRRL B-527 / VKM B-1787 / 2291 / W)

Class: One-carbon metabolism

Member: Formate--tetrahydrofolate ligase, gene fhs (CA_C3201), UniProt Q97EB3, EC 6.3.4.3
  (6S)-5,6,7,8-tetrahydrofolate + formate + ATP = (6R)-10-formyltetrahydrofolate + ADP + phosphate [RHEA:20221]
  Evidence for the pathway: by sequence model
Member: Bifunctional protein FolD, gene folD (CA_C2083), UniProt Q97HC9, EC 1.5.1.5, 3.5.4.9
  (6R)-5,10-methylene-5,6,7,8-tetrahydrofolate + NADP(+) = (6R)-5,10-methenyltetrahydrofolate + NADPH [RHEA:22812]
  (6R)-5,10-methenyltetrahydrofolate + H2O = (6R)-10-formyltetrahydrofolate + H(+) [RHEA:23700]
  Evidence for the pathway: by sequence model
Member: Serine hydroxymethyltransferase, gene glyA (CA_C2264), UniProt Q97GV1, EC 2.1.2.1
  (6R)-5,10-methylene-5,6,7,8-tetrahydrofolate + glycine + H2O = (6S)-5,6,7,8-tetrahydrofolate + L-serine [RHEA:15481]
  Cofactors: pyridoxal 5'-phosphate
  Location: Cytoplasm
  Evidence for the pathway: by sequence model
